Relations of Homo sapiens N-acetyl-beta-D-glucosaminyl-(1->3)-beta-D-galactosyl-(1->4)-beta-D-glucosylceramide(d18:1(4E)) in Recon X, through Pathway Commons
The pairs below are inferred automatically from reactions and complexes. Any citations are for those, not for the pair itself.

N-acetyl-beta-D-glucosaminyl-(1->3)-beta-D-galactosyl-(1->4)-beta-D-glucosylceramide(d18:1(4E)) is produced from UDP-N-acetyl-alpha-D-glucosamine(2-) [PMID 11283017, 20547865].
N-acetyl-beta-D-glucosaminyl-(1->3)-beta-D-galactosyl-(1->4)-beta-D-glucosylceramide(d18:1(4E)) is used to produce UDP(3-) [PMID 10072769]; beta-D-galactosyl-(1->4)-N-acetyl-beta-D-glucosaminyl-(1->3)-beta-D-galactosyl-(1->4)-beta-D-glucosylceramide [PMID 10072769].
N-acetyl-beta-D-glucosaminyl-(1->3)-beta-D-galactosyl-(1->4)-beta-D-glucosylceramide(d18:1(4E)) reacts with UDP-D-galactose(2-) [PMID 10072769].